MNXR169263: reaction in the MetaNetX namespace

Reaction: reduced [NADPH--hemoprotein reductase] (MNXM1090405) + 20-oxo-leukotriene B4 (MNXM734720) + O2 (MNXM735438) = oxidized [NADPH--hemoprotein reductase] (MNXM1090406) + 20-carboxy-leukotriene B4 (MNXM740398) + H2O (WATER)
Not balanced or not checked.
Compounds:
- reduced [NADPH--hemoprotein reductase] (MNXM1090405; rheaG:11964)
- 20-oxo-leukotriene B4 (MNXM734720; chebi:90720), C20H29O5, charge -1, SMILES O=CCCCC/C=C\C[C@@H](O)/C=C/C=C/C=C\[C@@H](O)CCCC(=O)[O-]
- O2 (MNXM735438; chebi:15379), O2, charge 0, SMILES O=O
- oxidized [NADPH--hemoprotein reductase] (MNXM1090406; rheaG:11965)
- 20-carboxy-leukotriene B4 (MNXM740398; chebi:90722), C20H28O6, charge -2, SMILES O=C([O-])CCCC/C=C\C[C@@H](O)/C=C/C=C/C=C\[C@@H](O)CCCC(=O)[O-]
- H2O (WATER; mnx:WATER), H2O, charge 0, SMILES [H]O[H]

The same reaction in each source database:
- Rhea 48672: 20-oxo-leukotriene B4 + reduced [NADPH--hemoprotein reductase] + O2 = 20-carboxy-leukotriene B4 + oxidized [NADPH--hemoprotein reductase] + H2O + 2 H(+)
